Pink1 (PTEN induced putative kinase 1)
Mus musculus, PhosphoSitePlus regulatory sites

Protein type: EC 2.7.11.1; KINASE; Kinase, protein; Membrane protein, integral; Mitochondrial; Protein kinase, Other; Protein kinase, Ser/Thr (non-receptor)
UniProt: Q99MQ3

Modified sites with a known effect (2):
- S227 phosphorylation: MWNISAGsSSEAILS | process: autophagy, induced; cell growth, induced | note: induces mitophagy | PMID 35145192
- S411 phosphorylation: VERGGNGsLMAPEVS | domain Pkinase | function: phosphorylation | note: inhibits phosphorylation of UBA52 | PMID 36469690
